# SrsR regulon

Organism: Escherichia coli K-12 MG1655
Source: RegulonDB 14.5
Regulator type: transcription factor
Targets: 38 genes (38 activated, 0 repressed, 0 both)
Site symmetry: inverted-repeat
Sequences: binding site in capitals, flanks in lower case

Regulated transcription units and genes:
- dinJ-yafQ: dinJ, antitoxin/DNA-binding transcriptional repressor DinJ; yafQ, ribosome-dependent mRNA interferase toxin YafQ
    activator, site tcgcgcgtgaAAAGGCATTGCcgtttgattt at 136.0 from the first gene; confirmed evidence (manually curated inference based on sequence pattern discovery; high-throughput genomic selex-chip evidence; binding of purified proteins; gene expression analysis). PMID 35682733
- yafL: yafL, NlpC/P60 family protein YafL
    activator, site aaatcaaacgGCAATGCCTTTtcacgcgcga at -346.0 from the first gene; confirmed evidence (manually curated inference based on sequence pattern discovery; high-throughput genomic selex-chip evidence; binding of purified proteins; gene expression analysis). PMID 35682733
- bluR: bluR, DNA-binding transcriptional repressor BluR
    activator, site tcattttggcGCAGGTTTTGCtggtttgtta at -487.0 from the first gene; confirmed evidence (manually curated inference based on sequence pattern discovery; high-throughput genomic selex-chip evidence; binding of purified proteins; gene expression analysis). PMID 35682733
- paaZ: paaZ, fused 3-oxo-5,6-dehydrosuberyl-CoA semialdehyde dehydrogenase and oxepin-CoA hydrolase
    activator, site ttgaactgtgACGGATTTCGCaccctatttt at -163.0 from the first gene; confirmed evidence (manually curated inference based on sequence pattern discovery; high-throughput genomic selex-chip evidence; binding of purified proteins; high-throughput rna-seq evidence). PMID 35682733
- paaABCDEFGHIJK: paaA, phenylacetyl-CoA 1,2-epoxidase, monooxygenase subunit; paaB, phenylacetyl-CoA 1,2-epoxidase subunit B; paaC, phenylacetyl-CoA 1,2-epoxidase, structural subunit; paaD, phenylacetate degradation protein; paaE, phenylacetyl-CoA 1,2-epoxidase, reductase subunit; paaF, putative 2,3-dehydroadipyl-CoA hydratase; paaG, putative ring 1,2-epoxyphenylacetyl-CoA isomerase (oxepin-CoA forming); paaH, 3-hydroxyadipyl-CoA dehydrogenase; paaI, phenylacetyl-CoA thioesterase; paaJ, β-ketoadipyl-CoA thiolase; paaK, phenylacetate-CoA ligase
    activator, site aaaatagggtGCGAAATCCGTcacagttcaa at -122.0 from the first gene; confirmed evidence (manually curated inference based on sequence pattern discovery; high-throughput genomic selex-chip evidence; binding of purified proteins; high-throughput rna-seq evidence). PMID 35682733
- cdgI: cdgI, putative c-di-GMP binding protein CdgI
    activator, site aaatatgacaGCATAACCTTTacataattta at -42.0 from the first gene; confirmed evidence (manually curated inference based on sequence pattern discovery; high-throughput genomic selex-chip evidence; binding of purified proteins; gene expression analysis). PMID 35682733
- yfdONMLK: yfdO, CPS-53 (KpLE1) prophage; protein YdfO; yfdN, CPS-53 (KpLE1) prophage; uncharacterized protein YfdN; yfdM, CPS-53 (KpLE1) prophage; putative methyltransferase YfdM; yfdL, CPS-53 (KpLE1) prophage; putative uncharacterized protein YfdL; yfdK, CPS-53 (KpLE1) prophage; putative tail fiber assembly protein YfdK
    activator, site atctgacccgTCAAAATTTGAtgcgtcgaaa at -220.0 from the first gene; confirmed evidence (manually curated inference based on sequence pattern discovery; high-throughput genomic selex-chip evidence; binding of purified proteins; gene expression analysis). PMID 35682733
    activator, site ttctcaactgTCAGACTCTGAcccgtcaaaa at -265.0 from the first gene; confirmed evidence (manually curated inference based on sequence pattern discovery; high-throughput genomic selex-chip evidence; binding of purified proteins; gene expression analysis). PMID 35682733
    activator, site ctctgacccgTCAAAATCTGAcgcatcaaaa at -250.0 from the first gene; confirmed evidence (manually curated inference based on sequence pattern discovery; high-throughput genomic selex-chip evidence; binding of purified proteins; gene expression analysis). PMID 35682733
    activator, site atctgacgcaTCAAAATCTGAcccgtcaaaa at -235.0 from the first gene; confirmed evidence (manually curated inference based on sequence pattern discovery; high-throughput genomic selex-chip evidence; binding of purified proteins; gene expression analysis). PMID 35682733
- yfdPQ: yfdP, CPS-53 (KpLE1) prophage; uncharacterized protein YfdP; yfdQ, CPS-53 (KpLE1) prophage; DUF2303 domain-containing protein YfdQ
    activator, site tttcgacgcaTCAAATTTTGAcgggtcagat at -138.0 from the first gene; confirmed evidence (manually curated inference based on sequence pattern discovery; high-throughput genomic selex-chip evidence; binding of purified proteins; gene expression analysis). PMID 35682733
    activator, site ttttgatgcgTCAGATTTTGAcgggtcagag at -108.0 from the first gene; confirmed evidence (manually curated inference based on sequence pattern discovery; high-throughput genomic selex-chip evidence; binding of purified proteins; gene expression analysis). PMID 35682733
    activator, site ttttgacgggTCAGATTTTGAtgcgtcagat at -123.0 from the first gene; confirmed evidence (manually curated inference based on sequence pattern discovery; high-throughput genomic selex-chip evidence; binding of purified proteins; gene expression analysis). PMID 35682733
    activator, site ttttgacgggTCAGAGTCTGAcagttgagaa at -93.0 from the first gene; confirmed evidence (manually curated inference based on sequence pattern discovery; high-throughput genomic selex-chip evidence; binding of purified proteins; gene expression analysis). PMID 35682733
- fucPIKUR: fucP, L-fucose:H+ symporter; fucI, L-fucose isomerase; fucK, L-fuculokinase; fucU, L-fucose mutarotase; fucR, DNA-binding transcriptional activator FucR
    activator, site gcccgaactcGCTGGTTTTGCacttttgaaa at -61.0 from the first gene; confirmed evidence (manually curated inference based on sequence pattern discovery; high-throughput genomic selex-chip evidence; binding of purified proteins; gene expression analysis). PMID 35682733
- fucAO: fucA, L-fuculose-phosphate aldolase; fucO, L-1,2-propanediol oxidoreductase
    activator, site tttcaaaagtGCAAAACCAGCgagttcgggc at -486.0 from the first gene; confirmed evidence (manually curated inference based on sequence pattern discovery; high-throughput genomic selex-chip evidence; binding of purified proteins; gene expression analysis). PMID 35682733
- hycB: hycB, hydrogenase 3 [Fe-S] protein HycB
    activator, site tgagctgcgcGCCGGACAAAGAACTCtgtttcgtcc at -432.5 from the first gene; weak evidence (manually curated inference based on sequence pattern discovery; high-throughput rna-seq evidence). PMID 35508583
- pflB: pflB, pyruvate formate-lyase
    activator, site gccgcagcctGATGGACAAAGCGTTCattatggtgc at -341.5 from the first gene; weak evidence (manually curated inference based on sequence pattern discovery; high-throughput rna-seq evidence). PMID 35508583
- dhaKLM: dhaK, dihydroxyacetone kinase subunit K; dhaL, dihydroxyacetone kinase subunit L; dhaM, dihydroxyacetone kinase subunit M
    activator, site tcccttgcctGATGCACAATGGATTCatcggcagtc at -77.5 from the first gene; strong evidence (chip-exo evidence used in manual assertion; manually curated inference based on sequence pattern discovery; high-throughput rna-seq evidence). PMID 35508583, 34428301
- adhE: adhE, fused acetaldehyde-CoA dehydrogenase and Fe-dependent alcohol dehydrogenasealdehyde/alcohol dehydrogenase AdhE
    activator, site ggcgaaaagcGATGCTGAAAGGTGTCagctttgcaa at -259.5 from the first gene; weak evidence (manually curated inference based on sequence pattern discovery; high-throughput rna-seq evidence). PMID 35508583
- narZ: narZ, nitrate reductase Z subunit α
    activator, site atcgatgcctGATGTACAACCGTGTCgcatccgaca at -60.5 from the first gene; weak evidence (manually curated inference based on sequence pattern discovery; high-throughput rna-seq evidence). PMID 35508583

Encoded by: srsR
Also called: SrsR; YgfI; DhfA
Active forms: SrsR
